Curated chemical-gene interactions, Comparative Toxicogenomics Database
Organism: Gambusia holbrooki

The compound results in increased activity of protein:
- CAT, GSR (PMID 25263413)

Effects on cell and tissue processes:
- the compound results in decreased glutathione transferase activity, in Gills (PMID 25263413)
- the compound results in decreased lipid catabolic process, in Liver (PMID 25263413)
- the compound results in decreased lipid catabolic process, in Gills (PMID 25263413)

Compound: Copper Sulfate (MeSH D019327)
